Ggt1: innate immunity interactions
Curated in InnateDB. Organism: Mus musculus.

- SH2D1A interacts with Ggt1 (physical association). two hybrid, PMID 12163025